MNXR178833: TRANS-RXNAVI-26524.ce.brachyexp.APIOSE_APIOSE

Reaction: PMF (MNXM01) [side 1] + aldehydo-D-apiose (MNXM734756) [side 1] = PMF (MNXM01) [side 2] + aldehydo-D-apiose (MNXM734756) [side 2]
Mass and charge balanced. Transport between compartments.
Compounds:
- PMF (MNXM01; mnx:PMF), H, charge 1, SMILES [H+]
- aldehydo-D-apiose (MNXM734756; chebi:16689), C5H10O5, charge 0, SMILES O=C[C@H](O)C(O)(CO)CO

The same reaction in each source database:
- ModelSEED rxn29544 (TRANS-RXNAVI-26524.ce.brachyexp.APIOSE_APIOSE): H+ [outside] + D-Apiose [outside] = H+ [inside] + D-Apiose [inside]
